PPM1F: innate immunity interactions
Curated in InnateDB. Organism: Homo sapiens.

- PPM1F interacts with ELAVL1 (physical association; PPM1F rna). anti bait coimmunoprecipitation, epithelial cell, cervical cancer cell line, PMID 19322201